Pathway: protoporphyrin-IX biosynthesis
Organism: Thermoplasma volcanium (strain ATCC 51530 / DSM 4299 / JCM 9571 / NBRC 15438 / GSS1)

Class: Porphyrin-containing compound metabolism

Sub-pathway: 5-aminolevulinate from L-glutamyl-tRNA(Glu)
Step 1 of 2: Glutamyl-tRNA reductase, gene hemA (TV0590), UniProt Q97B68, EC 1.2.1.70
  (S)-4-amino-5-oxopentanoate + tRNA(Glu) + NADP(+) = L-glutamyl-tRNA(Glu) + NADPH + H(+) [RHEA:12344]
  Evidence for the pathway: by sequence model
Step 2 of 2: Glutamate-1-semialdehyde 2,1-aminomutase, gene hemL (TV0634), UniProt Q97B25, EC 5.4.3.8
  (S)-4-amino-5-oxopentanoate = 5-aminolevulinate [RHEA:14265]
  Cofactors: pyridoxal 5'-phosphate
  Location: Cytoplasm
  Evidence for the pathway: by sequence model

Sub-pathway: coproporphyrinogen-III from 5-aminolevulinate
Step 2 of 4: Probable porphobilinogen deaminase, gene hemC (TV0633), UniProt Q97B26, EC 2.5.1.61
  4 porphobilinogen + H2O = hydroxymethylbilane + 4 NH4(+) [RHEA:13185]
  Cofactors: dipyrromethane
  Function: Tetrapolymerization of the monopyrrole PBG into the hydroxymethylbilane pre-uroporphyrinogen in several discrete steps.
  Evidence for the pathway: by sequence model
